Kinase: Yes1 (YES proto-oncogene 1, Src family tyrosine kinase)
Species: Rattus norvegicus
Database: PhosphoSitePlus kinase-substrate dataset
Notation: residue and position, then seven residues on each side, with modifiable residues in lower case

Substrates (1):
- Yes1 (YES proto-oncogene 1, Src family tyrosine kinase): Y424 RLIEDNEyTARQGAk in PK_Tyr_Ser-Thr (in vitro); Y32 VNTSAGHyGVEHATA (in vitro)
